# POGK
Organism: Homo sapiens
Identifier: Q9P215
Protein name: Pogo transposable element with KRAB domain

Regulation collected from pathway and interaction resources:
hsa-miR-1-3p targets the mRNA of POGK [miRTarBase, miRecords; PMID 15685193]

Intercellular roles and location: intracellular